Text mining of the figure suggests these Homo sapiens genes: JUP, BIRC3, ETV7, PDGFB, RELB, SRSF2, GJB2, THBS1, IL1B
Text mining of the figure suggests these Mus musculus genes: Jup, Birc3, Pdgfb, Relb, Srsf2, Gjb2, Thbs1, Il1b

Caption: SRSF2 mutation-altered target gene expression and pathway activation. The leukocyte migration pathway (THBS1, PDGFB, IL1B, in red) constitutes the core mechanism. Alterations in ETV7 splicing and its associated effects (in gray) represent potential contributing pathways.This schematic was generated by FigDraw
Paper: SRSF2 mutations drive daunorubicin resistance in acute myeloid leukemia via THBS1 stabilization. Wu Ye, et al. J Exp Clin Cancer Res. 2026;45(NA). PMC12973616, F8
Pathway figure: SRSF2 mutation-altered target gene expression and pathway activation
